JNK cascade ( CD4 T cell receptor signaling (JNK cascade) )
Source: INOH, through Pathway Commons. Organism: Homo sapiens.
Genes (8): FOS, FOSB, FOSL1, FOSL2, JUN, MAPK10, MAPK8, MAPK9
The pairs below are inferred automatically from reactions and complexes. Any citations are for those, not for the pair itself. Where INOH names a whole class, such as kinases, every member is listed, tested or not.

Binary relations derived from the pathway's reactions:
MAPK10 changes the state of FOS, FOSB, FOSL1, FOSL2 [PMID 11094261]; JUN [PMID 7600582, 7992057, 9184210, 9305638, 9315636, 9407028 and 28 more].
MAPK8 changes the state of FOSB, FOSL1, FOSL2 [PMID 11094261]; FOS [PMID 9556577, 10903718, 11094261, 11739397, 15757900, 16197369 and 1 more]; JUN [PMID 1496019, 1922387, 7600582, 7652575, 7737130, 7744008 and 198 more].
MAPK9 changes the state of FOS, FOSB, FOSL1, FOSL2 [PMID 11094261]; JUN [PMID 1496019, 1922387, 7486667, 7600582, 7737130, 7744008 and 178 more].
MAPK10 controls phosphorylation of JUN [PMID 7600582, 7992057, 9184210, 9305638, 9315636, 9407028 and 28 more].
MAPK8 controls phosphorylation of JUN [PMID 1496019, 1922387, 7600582, 7652575, 7737130, 7744008 and 188 more].
MAPK9 controls phosphorylation of JUN [PMID 1496019, 1922387, 7486667, 7600582, 7737130, 7744008 and 178 more].
Found in complexes with one another: FOS, JUN [PMID 7816143, 8628277, 9334186, 9443941, 9510247, 9732876 and 8 more].
Found in complexes with one another: FOSB, JUN [PMID 11094261].
Found in complexes with one another: FOSL1, JUN [PMID 11094261].
Found in complexes with one another: FOSL2, JUN [PMID 11094261].